EC 3.7.1.24: 2,4-diacetylphloroglucinol hydrolase

Class: Hydrolases (EC 3.-.-.-) > Acting on carbon-carbon bonds (EC 3.7.-.-) > In ketonic substances (EC 3.7.1.-)
Reaction catalysed:
- 2,4-diacetylphloroglucinol + H2O = 2-acetylphloroglucinol + acetate
Rhea reactions: 2,4-diacetylphloroglucinol + H2O = 2-acetylphloroglucinol + acetate (RHEA:59184)
Comments:
- Requires Zn(2+).
- Isolated from the bacteria Pseudomonas fluorescens, Pseudomonas sp. YGJ3 and Mycobacterium abscessus 103.
- It reduces the antibiotic activity of 2,4-diacetylphloroglucinol.
Cofactors recorded on its proteins: Zn(2+) (4)

Swiss-Prot proteins (4 in 4 organisms):
- Pseudomonas fluorescens: phlG (A0A2K9M484)
- Pseudomonas fluorescens (strain ATCC BAA-477 / NRRL B-23932 / Pf-5): phlG (Q4K423)
- Pseudomonas protegens (strain DSM 19095 / LMG 27888 / CFBP 6595 / CHA0): phlG (A0A2C9EVE6)
- Pseudomonas sp: phlG (F7J5X9)
